Reaction: 2 Na(+) (MNXM27) [side 1] + estrone 3-sulfate (MNXM727399) [side 1] = 2 Na(+) (MNXM27) [side 2] + estrone 3-sulfate (MNXM727399) [side 2]
Mass and charge balanced. Transport between compartments.
Compounds:
- Na(+) (MNXM27; chebi:29101), Na, charge 1, SMILES [Na+]
- estrone 3-sulfate (MNXM727399; chebi:60050), C18H21O5S, charge -1, SMILES C[C@]12CC[C@@H]3C4=C(C=C(OS(=O)(=O)[O-])C=C4)CC[C@H]3[C@@H]1CCC2=O

The same reaction in each source database:
- BiGG: 2 Sodium [cytosol] + Estrone 3-sulfate [cytosol] = 2 Sodium [extracellular] + Estrone 3-sulfate [extracellular]
- Rhea: estrone 3-sulfate(out) + 2 Na(+)(out) = estrone 3-sulfate(in) + 2 Na(+)(in)
- VMH: 2 Sodium [extracellular] + estrone 3-sulfate(1-) [extracellular] => 2 Sodium [cytosol] + estrone 3-sulfate(1-) [cytosol]

Names: Estrone-3-sulfate transport via sodium cotransport

Source identifiers: BiGG ESTRONESt2, Rhea 71083, VMH ESTRONESt2
MetaNetX MNXR97962
